# Erythromycin C + dTDP-L-megosamine <=> Megalomicin A + dTDP
KEGG reaction R06506

## Equation
Erythromycin C + dTDP-L-megosamine <=> Megalomicin A + dTDP

## Compounds
dTDP (C00363, C10H16N2O11P2)
Erythromycin C (C06616, C36H65NO13)
dTDP-L-megosamine (C11919, C18H31N3O13P2)
Megalomicin A (C11985, C44H80N2O15)

## Substrate-product pairs
dTDP / dTDP-L-megosamine (RC00005)
Erythromycin C / Megalomicin A (RC00028)

## Pathways
Biosynthesis of 12-, 14- and 16-membered macrolides (map00522)
Biosynthesis of secondary metabolites (map01110)

## Orthologs
TDP-megosamine glycosyltransferase (megDI, K15998)
TDP-megosamine glycosyltransferase auxiliary protein (megDVI, K19698)

## Comment
TDP-megosamine glycosyltransferase,MegD1
